EC 4.1.1.48: indole-3-glycerol-phosphate synthase (BRENDA) (part 2 of 3)
Reaction: 1-(2-carboxyphenylamino)-1-deoxy-D-ribulose 5-phosphate = 1-C-(indol-3-yl)glycerol 3-phosphate + CO2 + H2O

Protein in Mycobacterium tuberculosis: studied in [Yang 2006, Czekster 2009, Shen 2010]; trpC (P9WFX7) [Shen 2009]
Natural substrates and products in Mycobacterium tuberculosis: 1-(2-carboxyphenylamino)-1-deoxy-D-ribulose 5-phosphate -> 1-(3-indolyl)glycerol-3-phosphate + CO2 + H2O [Czekster 2009]
Substrates and products in Mycobacterium tuberculosis: 1-(2-Carboxyphenylamino)-1-deoxy-D-ribulose-5-phosphate -> 1-(3-Indolyl)glycerol-3-phosphate + CO2 + H2O [Yang 2006]; 1-(2-carboxyphenylamino)-1-deoxy-D-ribulose-5-phosphate + ? -> 1-C-(indol-3-yl)glycerol 3-phosphate + CO2 + H2O [Shen 2009]
Metals and ions in Mycobacterium tuberculosis: Ca2+ (significantly affects activity, the optimal concentration is about 0.4-2.0 mM) [Yang 2006]; Mg2+ (significantly affects activity, the optimal concentration is about 0.4-2.0 mM) [Yang 2006]; Mn2+ (significantly affects activity, the optimal concentration is about 0.4-2.0 mM) [Yang 2006]; Na+ (significantly affects activity, the optimal concentration is about 0.4-2.0 mM) [Yang 2006]
Inhibitors (-) in Mycobacterium tuberculosis: geomycine (0.5 mg/ml) [Yang 2006]; H2O2 (0.001% H2O2 inactivates the enzyme almost completely) [Yang 2006]; kanamycin (0.5 mg/ml) [Yang 2006]; methanol (enzyme activity is gradually lost in the presence of increasing concentrations of methanol and completely lost at 65%) [Yang 2006]; streptomycin (0.5 mg/ml) [Yang 2006]; ATB107 (1-azabicyclo[2.2.2]octan-3-one[4-(phenylamino)-6-(1-piperidinyl)-1,3,5-triazin-2-yl]hydrazone, 0.1 microg/ml minimum inhibitory concentration, potent competitive inhibitor of the substrate 1-(2-carboxyphenylamino)-1-deoxy-D-ribulose-5-phosphate) [Shen 2009]; L-tryptophan (tryptophan at high concentrations has definite inhibitory activity against Mycobacterium tuberculosis but does not antagonize the activity of ATB107) [Shen 2009]; inhibitory effect of ATB107 can not be reversed by the addition of tryptophan [Shen 2009]; ATB107 (potent inhibitor) [Shen 2010]
KM in Mycobacterium tuberculosis: 1.13 mM for 1-(2-carboxyphenylamino)-1-deoxy-D-ribulose-5-phosphate (increased Km value in the presence of ATB107) [Shen 2009]; 1.19 mM for 1-(2-carboxyphenylamino)-1-deoxy-D-ribulose-5-phosphate (H170A site directed mutagenesis) [Shen 2009]; 1.42 mM for 1-(2-carboxyphenylamino)-1-deoxy-D-ribulose-5-phosphate (L193A site directed mutagenesis) [Shen 2009]; 1.53 mM for 1-(2-carboxyphenylamino)-1-deoxy-D-ribulose-5-phosphate (S64A site directed mutagenesis) [Shen 2009]; 1.53 mM for 1-(2-carboxyphenylamino)-1-deoxy-D-ribulose-5-phosphate (V169A site directed mutagenesis) [Shen 2009]; 1.81 mM for 1-(2-carboxyphenylamino)-1-deoxy-D-ribulose-5-phosphate (L196A site directed mutagenesis) [Shen 2009]; 2.49 mM for 1-(2-carboxyphenylamino)-1-deoxy-D-ribulose-5-phosphate (P63A site directed mutagenesis) [Shen 2009]; 2.57 mM for 1-(2-carboxyphenylamino)-1-deoxy-D-ribulose-5-phosphate (N192A site directed mutagenesis) [Shen 2009]; 6.63 mM for 1-(2-carboxyphenylamino)-1-deoxy-D-ribulose-5-phosphate (R191A site directed mutagenesis) [Shen 2009]; 20.34 mM for 1-(2-carboxyphenylamino)-1-deoxy-D-ribulose-5-phosphate (N189A site directed mutagenesis) [Shen 2009]; 21.67 mM for 1-(2-carboxyphenylamino)-1-deoxy-D-ribulose-5-phosphate (E168A site directed mutagenesis) [Shen 2009]; 0.055 mM for 1-(2-carboxyphenylamino)-1-deoxy-D-ribulose 5-phosphate (25°C, pH 7.5) [Czekster 2009]
kcat in Mycobacterium tuberculosis: 0.16 s-1 for 1-(2-carboxyphenylamino)-1-deoxy-D-ribulose 5-phosphate (25°C, pH 7.5) [Czekster 2009]
kcat/KM in Mycobacterium tuberculosis: 2.9 mM-1 s-1 for 1-(2-carboxyphenylamino)-1-deoxy-D-ribulose 5-phosphate (25°C, pH 7.5) [Czekster 2009]
Specific activity in Mycobacterium tuberculosis: 0.004 µmol/min/mg (recombinant enzyme, at 37°C, pH 7.0) [Yang 2006]
Function in Mycobacterium tuberculosis: metabolism (the enzyme is involved in tryptophan biosynthesis) [Shen 2010]
Expression in Mycobacterium tuberculosis: ATB107 does not affect the expression of IGPS [Shen 2010]
Source tissue in Mycobacterium tuberculosis: culture condition:oleate-grown cell (10% (v/v) oleate-albumin-dextrose complex) [Yang 2006]
Variants in Mycobacterium tuberculosis: E168A (site directed mutagenesis) [Shen 2009]; H170A (site directed mutagenesis) [Shen 2009]; L193A (site directed mutagenesis) [Shen 2009]; L196A (site directed mutagenesis) [Shen 2009]; site directed mutagenesis studies indicate that ATB107 may inhibit IGPS activity by reducing the binding affinity for substrate of residues Glu168 and Asn189 [Shen 2009]; N189A (site directed mutagenesis) [Shen 2009]; N192A (site directed mutagenesis) [Shen 2009]; P63A (site directed mutagenesis) [Shen 2009]; R191A (site directed mutagenesis) [Shen 2009]; S64A (site directed mutagenesis) [Shen 2009]; V169A (site directed mutagenesis) [Shen 2009]
Subunits in Mycobacterium tuberculosis: one typical (beta /alpha)8-barrel structure [Shen 2009]; monomer (1 * 30000) [Czekster 2009]
Molecular weight in Mycobacterium tuberculosis: 28000 Da (SDS-PAGE, recombinant enzyme) [Yang 2006]; 30000 Da (gel-filtration chromatography) [Czekster 2009]
pH optimum in Mycobacterium tuberculosis: 7 (in 5 mM Tris-HCl buffer) [Yang 2006]
pH range in Mycobacterium tuberculosis: 5.5-8 (in 5 mM Tris-HCl buffer) [Yang 2006]; 4.5-8 [Czekster 2009]
Temperature optimum in Mycobacterium tuberculosis: 37 °C (in 5 mM Tris-HCl buffer) [Yang 2006]
Temperature range in Mycobacterium tuberculosis: 15-35 °C (activation energy value of 8.4 kcal/mol, the linearity of the Arrhenius plot demonstrates that there is no change in the rate-limiting step in the temperature range employed) [Czekster 2009]
pH stability in Mycobacterium tuberculosis: 5 (slight activity at pH 5.0) [Yang 2006]; 8 (almost no activity at pH 8.0) [Yang 2006]
Thermal stability in Mycobacterium tuberculosis: 40-50 °C (little loss of activity after a 10 min heating in a water bath at temperatures from 40 to 50°C) [Yang 2006]
Storage in Mycobacterium tuberculosis: -70°C, 5 mM Tris-HCl (pH 7.0), at least 2 months, remains stable [Yang 2006]
Cloning in Mycobacterium tuberculosis: expressed in Escherichia coli strain BL21 (DE3) [Yang 2006]; expressed in Escherichia coli strain BL21 [Shen 2009]; expression in Escherichia coli BL21(DE3) STAR [Czekster 2009]
Purification in Mycobacterium tuberculosis: Ni-NTA His-binding resin affinity chromatography [Yang 2006]; chromatographic purification, Phenyl Sepharose High Sub FF column, ultrafiltration membrane (molecular weight cutoff) of 10,000 Da, Sephacryl S-100 column [Czekster 2009]
Application in Mycobacterium tuberculosis: medicine (IGPS may be a potential target for the development of anti-tuberculosis drugs) [Shen 2009]; drug development (indole-3-glycerol phosphate synthase of Mycobacterium tuberculosis is an attractive target for new anti-Tuberculosis drug development) [Czekster 2009]
Names used in Mycobacterium tuberculosis: IGPS [Yang 2006, Shen 2009, Czekster 2009, Shen 2010]; indole-3-glycerol phosphate synthase [Shen 2009, Czekster 2009, Shen 2010]; mIGPS [Shen 2009]; MtIGPS [Czekster 2009]; TrpC [Shen 2010]

Protein in Escherichia coli: bifunctional enzyme phosphoribosylanthranilate isomerase-indoleglycerol phosphate synthetase, Ec4.1.1.48/Ec5.3.1.24 [Reyers 1977, McQuade III 1970, Eberhard 1995]; studied in [Hankins 1975, Creighton 1966, Stehlin 1997, Andreotti 1994, Eberhard 1989, Hennig 1995, Zaccardi 2012]
Natural substrates and products in Escherichia coli: 1-(2-Carboxyphenylamino)-1-deoxy-D-ribulose-5-phosphate -> ? (enzyme is involved in tryptophan biosynthesis) [Reyers 1977]; 1-(2-carboxyphenylamino)-1-deoxy-D-ribulose 5-phosphate -> 1-C-(indol-3-yl)glycerol 3-phosphate + CO2 + H2O [Zaccardi 2012]
Substrates and products in Escherichia coli: 1-(2-Carboxyphenylamino)-1-deoxy-D-ribulose-5-phosphate -> 1-(3-Indolyl)glycerol-3-phosphate + CO2 + H2O [Reyers 1977, Hankins 1975, Creighton 1966, McQuade III 1970, Stehlin 1997, Eberhard 1995, Andreotti 1994, Eberhard 1989, Hennig 1995]; 1-(2-carboxyphenylamino)-1-deoxy-D-ribulose 5-phosphate -> 1-C-(indol-3-yl)glycerol 3-phosphate + CO2 + H2O [Hennig 1995]
Inhibitors (-) in Escherichia coli: Reduced 1-[2-carboxyphenyl)amino]-1-deoxyribulose 5-phosphate [Eberhard 1995]
KM in Escherichia coli: 0.0058 mM for 1-(2-carboxyphenylamino)-1-deoxy-D-ribulose-5-phosphate [Hankins 1975]; 0.005 mM for 1-(2-carboxyphenylamino)-1-deoxy-D-ribulose-5-phosphate [Creighton 1966]; 0.00021 mM for 1-(2-carboxyphenylamino)-1-deoxy-D-ribulose-5-phosphate (mutant Leu5Val) [Stehlin 1997]; 0.00034 mM for 1-(2-carboxyphenylamino)-1-deoxy-D-ribulose-5-phosphate (wild-type enzyme) [Stehlin 1997]; 0.000047 mM for 1-(2-carboxyphenylamino)-1-deoxy-D-ribulose-5-phosphate (genetically engineered monofunctional enzyme form IGPS[1-259]) [Eberhard 1995]; 0.00042 mM for 1-(2-carboxyphenylamino)-1-deoxy-D-ribulose-5-phosphate (bifunctional enzyme) [Eberhard 1995]; 0.013 mM for 1-(2-carboxyphenylamino)-1-deoxy-D-ribulose-5-phosphate (genetically engineered monofunctional enzyme form IGPS[1-252FAG]) [Eberhard 1995]; 0.0012 mM for 1-(2-carboxyphenylamino)-1-deoxy-D-ribulose-5-phosphate (wild-type enzyme) [Eberhard 1989]; 0.54 mM for 1-(2-carboxyphenylamino)-1-deoxy-D-ribulose-5-phosphate (mutant Lys55Ser) [Eberhard 1989]; 0.09 mM for 1-(2-carboxyphenylamino)-1-deoxy-D-ribulose 5-phosphate (pH 7.5, 25°C) [Hennig 1995]; 0.0016 mM for 1-(2-carboxyphenylamino)-1-deoxy-D-ribulose 5-phosphate (at pH 7.5 and 37°C) [Zaccardi 2012]
kcat in Escherichia coli: 2 s-1 for 1-(2-carboxyphenylamino)-1-deoxy-D-ribulose-5-phosphate (mutant Leu5Val) [Stehlin 1997]; 2.2 s-1 for 1-(2-carboxyphenylamino)-1-deoxy-D-ribulose-5-phosphate (wild-type enzyme) [Stehlin 1997]; 3.2 s-1 for 1-(2-carboxyphenylamino)-1-deoxy-D-ribulose-5-phosphate (genetically engineered monofunctional enzyme form IGPS[1-259]) [Eberhard 1995]; 3.6 s-1 for 1-(2-carboxyphenylamino)-1-deoxy-D-ribulose-5-phosphate (bifunctional enzyme) [Eberhard 1995]; 4.3 s-1 for 1-(2-carboxyphenylamino)-1-deoxy-D-ribulose-5-phosphate (genetically engineered monofunctional enzyme form IGPS[1-252FAG]) [Eberhard 1995]; 0.12 s-1 for 1-(2-carboxyphenylamino)-1-deoxy-D-ribulose-5-phosphate (mutant enzyme Lys55Ser) [Eberhard 1989]; 7.2 s-1 for 1-(2-carboxyphenylamino)-1-deoxy-D-ribulose-5-phosphate (wild-type enzyme) [Eberhard 1989]; 1.2 s-1 for 1-(2-carboxyphenylamino)-1-deoxy-D-ribulose 5-phosphate (pH 7.5, 25°C) [Hennig 1995]; 4.1 s-1 for 1-(2-carboxyphenylamino)-1-deoxy-D-ribulose 5-phosphate (at pH 7.5 and 25°C) [Zaccardi 2012]; 9.3 s-1 for 1-(2-carboxyphenylamino)-1-deoxy-D-ribulose 5-phosphate (at pH 7.5 and 37°C) [Zaccardi 2012]
kcat/KM in Escherichia coli: 13.3 mM-1 s-1 for 1-(2-carboxyphenylamino)-1-deoxy-D-ribulose 5-phosphate (pH 7.5, 25°C) [Hennig 1995]; 5700 mM-1 s-1 for 1-(2-carboxyphenylamino)-1-deoxy-D-ribulose 5-phosphate (at pH 7.5 and 37°C) [Zaccardi 2012]
Specific activity in Escherichia coli: rapid and sensitive continous spectrophotofluorometric assay that can be used in presence of glycerol [Hankins 1975]; 69 µmol/min/mg [Creighton 1966]
Variants in Escherichia coli: L5V (Leu5Val without effect on turnover-number and Km) [Stehlin 1997]; engineering of a monofunctional enzyme by separating the domains on the gene level and expression as monofunctional enzymes [Eberhard 1995]; L55S (Lys55Ser with 60fold decrease in turnover-number and 450fold increase in Km-value) [Eberhard 1989]
Subunits in Escherichia coli: monomer (1 * 45000, SDS-PAGE) [McQuade III 1970]; monomer [Andreotti 1994]
Molecular weight in Escherichia coli: 45000 Da (1 * 45000, SDS-PAGE) [McQuade III 1970]
pH optimum in Escherichia coli: 7.5 (assay at) [Hennig 1995]
Temperature optimum in Escherichia coli: 25 °C (assay at) [Hennig 1995]
Thermal stability in Escherichia coli: the higher stability of the indole-3-glycerol phosphate synthase from Sulfolobus solfataricus compared to indole-3-glycerol phosphate synthase from Escherichia coli seems to be the result of several improved interactions. These include a larger number of salt bridges, stabilization of alpha helices and strengthening of both polypeptide chain termini and solvent-exposed loops [Hennig 1995]; 44 °C (half-life: 1.8 min) [Hennig 1995]
Stability in Escherichia coli: the higher stability of the enzyme from Sulfolobus solfataricus compared with the enzyme from E. coli seems to be the result of several improved interactions. Including a large number of salt bridges, stabilization of alpha-helices and strengthening of both polypeptide chain termini and solvent-exposed loops [Hennig 1995]
Purification in Escherichia coli: bifunctional enzyme phosphoribosylanthranilate isomerase-indoleglycerol phosphate synthetase [Reyers 1977]; monofunctional enzyme [Eberhard 1995]; Q-Sepharose column chromatography [Zaccardi 2012]
Names used in Escherichia coli: eIGPS [Hennig 1995]; indole-3-glycerol phosphate synthase [Hennig 1995, Zaccardi 2012]; IGPS [Zaccardi 2012]

Protein in Thermotoga maritima: recombinant enzyme, expression in Escherichia coli [Sterner 2001]; studied in [Knochel 2002, Merz 1999]; trpC (Q56319) [Schneider 2005]
Natural substrates and products in Thermotoga maritima: 1-(2-Carboxyphenylamino)-1-deoxy-D-ribulose-5-phosphate => 1-(3-Indolyl)glycerol-3-phosphate + CO2 + H2O [Merz 1999]
Substrates and products in Thermotoga maritima: 1-(2-Carboxyphenylamino)-1-deoxy-D-ribulose-5-phosphate => 1-(3-Indolyl)glycerol-3-phosphate + CO2 + H2O [Sterner 2001]; 1-(2-Carboxyphenylamino)-1-deoxy-D-ribulose-5-phosphate -> 1-(3-Indolyl)glycerol-3-phosphate + CO2 + H2O [Schneider 2005]
Inhibitors (-) in Thermotoga maritima: phosphate [Sterner 2001]
Ki in Thermotoga maritima: 0.27 mM for phosphate (60°C) [Sterner 2001]
KM in Thermotoga maritima: 0.000006 mM for 1-(2-carboxyphenylamino)-1-deoxy-D-ribulose-5-phosphate (pH 7.5, 25°C) [Sterner 2001, Merz 1999]; 0.000014 mM for 1-(2-carboxyphenylamino)-1-deoxy-D-ribulose-5-phosphate (pH 7.5, 45°C) [Sterner 2001, Merz 1999]; 0.000053 mM for 1-(2-carboxyphenylamino)-1-deoxy-D-ribulose-5-phosphate (pH 7.5, 60°C) [Sterner 2001, Merz 1999]; 0.000123 mM for 1-(2-carboxyphenylamino)-1-deoxy-D-ribulose-5-phosphate (pH 7.5, 80°C) [Sterner 2001, Merz 1999]; 0.000025 mM for 1-(2-carboxyphenylamino)-1-deoxy-D-ribulose-5-phosphate (wild-type, pH 7.5, 25°C) [Schneider 2005]; 0.00069 mM for 1-(2-carboxyphenylamino)-1-deoxy-D-ribulose-5-phosphate (N-terminal deletion mutant lacking 25 amino acids, pH 7.5, 25°C) [Schneider 2005]
kcat in Thermotoga maritima: 0.06 s-1 for 1-(2-carboxyphenylamino)-1-deoxy-D-ribulose-5-phosphate (N-terminal deletion mutant lacking 25 amino acids, pH 7.5, 25°C) [Schneider 2005]; 0.095 s-1 for 1-(2-carboxyphenylamino)-1-deoxy-D-ribulose-5-phosphate (wild-type, pH 7.5, 25°C) [Schneider 2005]
Specific activity in Thermotoga maritima: 2.3 µmol/min/mg [Sterner 2001]
Variants in Thermotoga maritima: D184A (no alteration of native structure, very little difference in Km, turnover rate compared to wild type, but less thermal stability) [Merz 1999]; R241A (no alteration of native structure, very little difference in Km, turnover rate compared to wild type, but less thermal stability) [Merz 1999]; deletion of N-terminal 25 amino acids, unchanged oligomerzation states and turnover numbers, increase in Km-value for 1-(2-carboxyphenylamino)-1-deoxy-D-ribulose-5-phosphate, decrease in resistance towards unfolding induced by heat and guanidinium chloride [Schneider 2005]
Subunits in Thermotoga maritima: monomer (1 * 28700, deduced from gene sequence) [Sterner 2001]; dimer (and dimer, 2 * 26600, N-terminal deletion mutant lacking 25 amino acids, 2 * 28700, wild-type, calculated) [Schneider 2005]; monomer (and dimer, 1 * 26600, N-terminal deletion mutant lacking 25 amino acids, 1 * 28700, wild-type, calculated) [Schneider 2005]
Molecular weight in Thermotoga maritima: 23600 Da (gel filtration) [Sterner 2001]; 28700 Da (1 * 28700, deduced from gene sequence) [Sterner 2001]; 31000 Da (equilibrium sedimentation analysis) [Sterner 2001]; 24200 Da (gel filtration, N-terminal deletion mutant lacking 25 amino acids) [Schneider 2005]; 26600 Da (and dimer, 1 * 26600, N-terminal deletion mutant lacking 25 amino acids, 1 * 28700, wild-type, calculated) [Schneider 2005]; 26600 Da (and dimer, 2 * 26600, N-terminal deletion mutant lacking 25 amino acids, 2 * 28700, wild-type, calculated) [Schneider 2005]; 28200 Da (gel filtration, wild-type) [Schneider 2005]; 28700 Da (and dimer, 1 * 26600, N-terminal deletion mutant lacking 25 amino acids, 1 * 28700, wild-type, calculated) [Schneider 2005]; 28700 Da (and dimer, 2 * 26600, N-terminal deletion mutant lacking 25 amino acids, 2 * 28700, wild-type, calculated) [Schneider 2005]; 39300 Da (gel filtration, N-terminal deletion mutant lacking 25 amino acids) [Schneider 2005]; 47100 Da (gel filtration, wild-type) [Schneider 2005]
pH optimum in Thermotoga maritima: 7-7.5 [Sterner 2001]
Thermal stability in Thermotoga maritima: 84 °C (110 min, half-life for irreversible thermal denaturation) [Sterner 2001]; 73 °C (335 min, half-life for irreversible thermal inactivation) [Merz 1999]; 83.5 °C (110 min, half-life for irreversible thermal inactivation) [Merz 1999]; 85.5 °C (14.4 min, half-life for irreversible thermal inactivation, mutant R241A) [Merz 1999]; 85.5 °C (36.1 min, half-life for irreversible thermal inactivation, mutant D184A) [Merz 1999]; 85.5 °C (42.3 min, half-life for irreversible thermal inactivation) [Merz 1999]; 90 °C (11 min, half-life for irreversible thermal inactivation) [Merz 1999]; 75 °C (half-life of wild-type, 258 min, half-life of N-terminal deletion mutant lacking 25 amino acids, 6.3 min) [Schneider 2005]
Storage in Thermotoga maritima: 4°C, 1 mM potassium phosphate buffer pH 7.5, 1 mM dithiothreitol, stable for hours [Sterner 2001]
Crystal structure in Thermotoga maritima: contains 17 strong salt bridges [Knochel 2002]

Protein in Mycobacterium tuberculosis H37Ra: trpC (A5U2W7) [Shen 2009]
Substrates and products in Mycobacterium tuberculosis H37Ra: 1-(2-carboxyphenylamino)-1-deoxy-D-ribulose-5-phosphate + ? -> 1-C-(indol-3-yl)glycerol 3-phosphate + CO2 + H2O [Shen 2009]
Inhibitors (-) in Mycobacterium tuberculosis H37Ra: ATB107 (1-azabicyclo[2.2.2]octan-3-one[4-(phenylamino)-6-(1-piperidinyl)-1,3,5-triazin-2-yl]hydrazone, 0.1 microg/ml minimum inhibitory concentration, potent competitive inhibitor of the substrate 1-(2-carboxyphenylamino)-1-deoxy-D-ribulose-5-phosphate) [Shen 2009]; inhibitory effect of ATB107 can not be reversed by the addition of tryptophan [Shen 2009]; tryptophan (tryptophan at high concentrations has definite inhibitory activity against Mycobacterium tuberculosis but does not antagonize the activity of ATB107) [Shen 2009]
KM in Mycobacterium tuberculosis H37Ra: 1.13 mM for 1-(2-carboxyphenylamino)-1-deoxy-D-ribulose-5-phosphate (increased Km value in the presence of ATB107) [Shen 2009]; 1.19 mM for 1-(2-carboxyphenylamino)-1-deoxy-D-ribulose-5-phosphate (H170A site directed mutagenesis) [Shen 2009]; 1.42 mM for 1-(2-carboxyphenylamino)-1-deoxy-D-ribulose-5-phosphate (L193A site directed mutagenesis) [Shen 2009]; 1.53 mM for 1-(2-carboxyphenylamino)-1-deoxy-D-ribulose-5-phosphate (S64A site directed mutagenesis) [Shen 2009]; 1.53 mM for 1-(2-carboxyphenylamino)-1-deoxy-D-ribulose-5-phosphate (V169A site directed mutagenesis) [Shen 2009]; 1.81 mM for 1-(2-carboxyphenylamino)-1-deoxy-D-ribulose-5-phosphate (L196A site directed mutagenesis) [Shen 2009]; 2.49 mM for 1-(2-carboxyphenylamino)-1-deoxy-D-ribulose-5-phosphate (P63A site directed mutagenesis) [Shen 2009]; 2.57 mM for 1-(2-carboxyphenylamino)-1-deoxy-D-ribulose-5-phosphate (N192A site directed mutagenesis) [Shen 2009]; 6.63 mM for 1-(2-carboxyphenylamino)-1-deoxy-D-ribulose-5-phosphate (R191A site directed mutagenesis) [Shen 2009]; 20.34 mM for 1-(2-carboxyphenylamino)-1-deoxy-D-ribulose-5-phosphate (N189A site directed mutagenesis) [Shen 2009]; 21.67 mM for 1-(2-carboxyphenylamino)-1-deoxy-D-ribulose-5-phosphate (E168A site directed mutagenesis) [Shen 2009]
Variants in Mycobacterium tuberculosis H37Ra: E168A (site directed mutagenesis) [Shen 2009]; H170A (site directed mutagenesis) [Shen 2009]; L193A (site directed mutagenesis) [Shen 2009]; L196A (site directed mutagenesis) [Shen 2009]; site directed mutagenesis studies indicate that ATB107 may inhibit IGPS activity by reducing the binding affinity for substrate of residues Glu168 and Asn189 [Shen 2009]; N189A (site directed mutagenesis) [Shen 2009]; N192A (site directed mutagenesis) [Shen 2009]; P63A (site directed mutagenesis) [Shen 2009]; R191A (site directed mutagenesis) [Shen 2009]; S64A (site directed mutagenesis) [Shen 2009]; V169A (site directed mutagenesis) [Shen 2009]
Subunits in Mycobacterium tuberculosis H37Ra: one typical (beta /alpha)8-barrel structure [Shen 2009]
Cloning in Mycobacterium tuberculosis H37Ra: expressed in Escherichia coli strain BL21 [Shen 2009]
Application in Mycobacterium tuberculosis H37Ra: medicine (IGPS may be a potential target for the development of anti-tuberculosis drugs) [Shen 2009]
Names used in Mycobacterium tuberculosis H37Ra: IGPS [Shen 2009]; indole-3-glycerol phosphate synthase [Shen 2009]; mIGPS [Shen 2009]

Protein in Pseudomonas aeruginosa: studied in [Gerth 2012]
Natural substrates and products in Pseudomonas aeruginosa: 1-(2-carboxyphenylamino)-1-deoxy-D-ribulose 5-phosphate -> 1-C-(indol-3-yl)glycerol 3-phosphate + CO2 + H2O [Gerth 2012]
KM in Pseudomonas aeruginosa: 0.0113 mM for 1-(2-carboxyphenylamino)-1-deoxy-D-ribulose 5-phosphate (at 37°C and pH 8.0) [Gerth 2012]
kcat in Pseudomonas aeruginosa: 11.1 s-1 for 1-(2-carboxyphenylamino)-1-deoxy-D-ribulose 5-phosphate (at 37°C and pH 8.0) [Gerth 2012]
kcat/KM in Pseudomonas aeruginosa: 980 mM-1 s-1 for 1-(2-carboxyphenylamino)-1-deoxy-D-ribulose 5-phosphate (at 37°C and pH 8.0) [Gerth 2012]
Function in Pseudomonas aeruginosa: metabolism (the enzyme catalyzes the fifth reaction in the synthesis of tryptophan from chorismate) [Gerth 2012]
Subunits in Pseudomonas aeruginosa: x * 31000, SDS-PAGE [Gerth 2012]
Molecular weight in Pseudomonas aeruginosa: 31000 Da (x * 31000, SDS-PAGE) [Gerth 2012]
pH range in Pseudomonas aeruginosa: 7-8.2 (activity begins to decrease above pH 8.2 and is 70% of maximum at pH 9.0) [Gerth 2012]
Temperature optimum in Pseudomonas aeruginosa: 37 °C (the enzyme is about 2fold more active at 37°C than it is at 25°C) [Gerth 2012]
Cloning in Pseudomonas aeruginosa: expressed in Escherichia coli strain KK-8(pDM) [Gerth 2012]
Purification in Pseudomonas aeruginosa: TALON metal affinity resin column chromatography [Gerth 2012]
Names used in Pseudomonas aeruginosa: IGPS [Gerth 2012]; indole-3-glycerol phosphate synthase [Gerth 2012]; TrpC [Gerth 2012]

Protein in Thermococcus kodakarensis: trpC (Q9YGB5) [Tang 1999]
Substrates and products in Thermococcus kodakarensis: 1-(2-carboxyphenylamino)-1-deoxy-D-ribulose 5-phosphate -> 1-C-(indol-3-yl)glycerol 3-phosphate + CO2 + H2O [Tang 1999]
Expression in Thermococcus kodakarensis: up-regulated (a significant increase in trp mRNA level is observed in cells grown in medium depleted of L-tryptophan, compared to cells grown in medium supplemented with L-tryptophan, indicating that expression of the gene cluster is regulated at the transcriptional level) [Tang 1999]
pH optimum in Thermococcus kodakarensis: 5.5 [Tang 1999]
Temperature optimum in Thermococcus kodakarensis: 85 °C [Tang 1999]
Temperature range in Thermococcus kodakarensis: 60-95 °C (60°C: about 50% of maximal activity, 95°C: about 45% of maximal activity) [Tang 1999]
Cloning in Thermococcus kodakarensis: expression in Escherichia coli [Tang 1999]
Names used in Thermococcus kodakarensis: indole-3-glycerolphosphate synthase [Tang 1999]; InGPS [Tang 1999]; Pk-trpC [Tang 1999]

Protein in Bacillus subtilis: studied in [Hoch 1979]
Natural substrates and products in Bacillus subtilis: 1-(2-Carboxyphenylamino)-1-deoxy-D-ribulose-5-phosphate -> ? (enzyme is involved in tryptophan biosynthesis) [Hoch 1979]
Substrates and products in Bacillus subtilis: 1-(2-Carboxyphenylamino)-1-deoxy-D-ribulose-5-phosphate -> 1-(3-Indolyl)glycerol-3-phosphate + CO2 + H2O [Hoch 1979]
Specific activity in Bacillus subtilis: 3.7 µmol/min/mg [Hoch 1979]
Subunits in Bacillus subtilis: monomer (1 * 23500, SDS-PAGE) [Hoch 1979]
Molecular weight in Bacillus subtilis: 23500 Da (1 * 23500, SDS-PAGE) [Hoch 1979]; 31000 Da (gel filtration) [Hoch 1979]
Stability in Bacillus subtilis: optimal stabilization by 0.8 M sucrose [Hoch 1979]
Storage in Bacillus subtilis: 4°C, in presence of 0.8 M sucrose, 20% loss of activity [Hoch 1979]

Protein in Serratia marcescens: bifunctional enzyme phosphoribosylanthranilate isomerase-indoleglycerol phosphate synthetase, Ec4.1.1.48/Ec5.3.1.24 [Reyers 1977, Largen 1975, Potts 1972]
Natural substrates and products in Serratia marcescens: 1-(2-Carboxyphenylamino)-1-deoxy-D-ribulose-5-phosphate -> ? (enzyme is involved in tryptophan biosynthesis) [Reyers 1977]; 1-(2-Carboxyphenylamino)-1-deoxy-D-ribulose-5-phosphate -> ? [Largen 1975]
Substrates and products in Serratia marcescens: 1-(2-Carboxyphenylamino)-1-deoxy-D-ribulose-5-phosphate -> 1-(3-Indolyl)glycerol-3-phosphate + CO2 + H2O [Reyers 1977, Largen 1975, Potts 1972]
Specific activity in Serratia marcescens: 300 µmol/min/mg [Potts 1972]
Subunits in Serratia marcescens: monomer (1 * 48000, SDS-PAGE) [Potts 1972]
Molecular weight in Serratia marcescens: 45000 Da (gel filtration) [Largen 1975]; 48000 Da (gel filtration) [Largen 1975, Potts 1972]
Purification in Serratia marcescens: bifunctional enzyme phosphoribosylanthranilate isomerase-indoleglycerol phosphate synthetase [Potts 1972]

Protein in Klebsiella aerogenes: bifunctional enzyme phosphoribosylanthranilate isomerase-indoleglycerol phosphate synthetase, Ec4.1.1.48/Ec5.3.1.24 [Reyers 1977]; studied in [McQuade III 1970]
Natural substrates and products in Klebsiella aerogenes: 1-(2-Carboxyphenylamino)-1-deoxy-D-ribulose-5-phosphate -> ? (enzyme is involved in tryptophan biosynthesis) [Reyers 1977]
Substrates and products in Klebsiella aerogenes: 1-(2-Carboxyphenylamino)-1-deoxy-D-ribulose-5-phosphate -> 1-(3-Indolyl)glycerol-3-phosphate + CO2 + H2O [Reyers 1977, McQuade III 1970]
Specific activity in Klebsiella aerogenes: 3.2 µmol/min/mg [McQuade III 1970]
Subunits in Klebsiella aerogenes: monomer (1 * 45000, SDS-PAGE) [McQuade III 1970]
Molecular weight in Klebsiella aerogenes: 44000 Da (equilibrium sedimentation) [McQuade III 1970]; 45000 Da (1 * 45000, SDS-PAGE) [McQuade III 1970]

References:
[Hoch 1979] Hoch, S.O. Isolation and characterization of two tryptophan biosynthetic enzymes, indoleglycerol phosphate synthase and phosphoribosyl anthranilate isomerase, from Bacillus subtilis (1979), J. Bacteriol., 139, 362-368.
[Reyers 1977] Reyers, G.R.; Rocha, V. Immunochemical comparison of phosphoribosylanthranilate isomerase-indoleglycerol phosphate synthetase among the enterobacteriaceae (1977), J. Bacteriol., 129, 1448-1456.
[Hankins 1975] Hankins, C.N.; Largen, M.; Mills, S.E. A rapid spectrophotofluorometric assay for indoleglycerol phosphate synthase (1975), Anal. Biochem., 69, 510-517.
[Largen 1975] Largen, M.; Belser, W.L. Tryptophan biosynthetic pathway in the Enterobacteriaceae: some physical properties of the enzymes (1975), J. Bacteriol., 121, 239-249.
[Potts 1972] Potts, J.M.; Drapeau, G.R. Partial characterization of phosphoribosyl transferase, phosphoribosyl anthranilate isomerase, and indole glycerol phosphate synthase from Serratia marcescens (1972), J. Bacteriol., 111, 334-339.
[Creighton 1966] Creighton, T.E.; Yanofsky, C. Indole-3-glycerol phosphate synthetase of Escherichia coli, an enzyme of the tryptophan operon (1966), J. Biol. Chem., 241, 4616-4624.
[McQuade III 1970] McQuade III, J.F.; Creighton, T.E. Purification and comparison of the N-(5'-phosphoribosyl)anthranilic acid isomerase/indole-3-glycerol phosphate synthetase of tryptophan biosynthesis from three species of Enterobacteriaceae (1970), Eur. J. Biochem., 16, 199-207.
[Stehlin 1997] Stehlin, C.; Dahm, A.; Kirschner, K. Deletion mutagenesis as a test of evolutionary relatedness of indoleglycerol phosphate synthase with other TIM barrel enzymes (1997), FEBS Lett., 403, 268-272.
[Eberhard 1995] Eberhard, M.; Tsai-Pflugfelder, M.; Bolewska, K.; Hommel, U.; Kirschner, K. Indoleglycerol phosphate synthase - phosphoribosyl anthranilate isomerase: comparison of the bifunctional enzyme from Escherichia coli with engineered monofunctional domains (1995), Biochemistry, 34, 5419-5428.
[Andreotti 1994] Andreotti, G.; Tutino, M.L.; Sannia, G.; Marino, G.; Cubellis, M.V. Indole-3-glycerol-phosphate synthase from Sulfolobus solfataricus as a model for studying thermostable TIM-barrel enzymes (1994), Biochim. Biophys. Acta, 1208, 310-315.
[Eberhard 1989] Eberhard, M.; Kirschner, K. Modification of a catalytically important residues of indoleglycerol-phosphate synthase from Escherichia coli (1989), FEBS Lett., 245, 219-222.
[Hennig 1995] Hennig, M.; Darimont, B.; Sterner, R.; Kirschner, K.; Jansonius, J.N. 2.0 A structure of indole-3-glycerol phosphate synthase from the hyperthermophile Sulfolobus solfataricus: possible determinants of protein stability (1995), Structure, 3, 1295-1306.
[Sterner 2001] Sterner, R.; Merz, A.; Thoma, R.; Kirschner, K. Phosphoribosylanthranilate isomerase and indoleglycerol-phosphate synthase: tryptophan biosynthetic enzymes from Thermotoga maritima (2001), Methods Enzymol., 331, 270-280.
[Knochel 2002] Knochel, T.; Pappenberger, A.; Jansonius, J.N.; Kirschner, K. The crystal structure of indoleglycerol-phosphate synthase from Thermotoga maritima. Kinetic stabilization by salt bridges (2002), J. Biol. Chem., 277, 8626-8634.
[Merz 1999] Merz, A.; Knochel, T.; Jansonius, J.N.; Kirschner, K. The hyperthermostable indoleglycerol phosphate synthase from Thermotoga maritima is destabilized by mutational disruption of two solvent-exposed salt bridges (1999), J. Mol. Biol., 288, 753-763.
[Schneider 2005] Schneider, B.; Knochel, T.; Darimont, B.; Hennig, M.; Dietrich, S.; Babinger, K.; Kirschner, K.; Sterner, R. Role of the N-terminal extension of the (betaalpha)(8)-barrel enzyme indole-3-glycerol phosphate synthase for its fold, stability, and catalytic activity (2005), Biochemistry, 44, 16405-16412.
[Yang 2006] Yang, Y.; Zhang, M.; Zhang, H.; Lei, J.; Jin, R.; Xu, S.; Bao, J.; Zhang, L.; Wang, H. Purification and characterization of Mycobacterium tuberculosis indole-3-glycerol phosphate synthase (2006), Biochemistry, 71, S38-S43.
[Shen 2009] Shen, H.; Wang, F.; Zhang, Y.; Huang, Q.; Xu, S.; Hu, H.; Yue, J.; Wang, H. A novel inhibitor of indole-3-glycerol phosphate synthase with activity against multidrug-resistant Mycobacterium tuberculosis (2009), FEBS J., 276, 144-154.
[Czekster 2009] Czekster, C.M.; Neto, B.A.; Lapis, A.A.; Dupont, J.; Santos, D.S.; Basso, L.A. Steady-state kinetics of indole-3-glycerol phosphate synthase from Mycobacterium tuberculosis (2009), Arch. Biochem. Biophys., 486, 19-26.
[Shen 2010] Shen, H.; Yang, E.; Wang, F.; Jin, R.; Xu, S.; Huang, Q.; Wang, H. Altered protein expression patterns of Mycobacterium tuberculosis induced by ATB107 (2010), J. Microbiol., 48, 337-346.
[Tang 1999] Tang, X.; Ezaki, S.; Fujiwara, S.; Takagi, M.; Atomi, H.; Imanaka, T. The tryptophan biosynthesis gene cluster trpCDEGFBA from Pyrococcus kodakaraensis KOD1 is regulated at the transcriptional level and expressed as a single mRNA (1999), Mol. Gen. Genet., 262, 815-821.
[Zaccardi 2012] Zaccardi, M.J.; Mannweiler, O.; Boehr, D.D. Differences in the catalytic mechanisms of mesophilic and thermophilic indole-3-glycerol phosphate synthase enzymes at their adaptive temperatures (2012), Biochem. Biophys. Res. Commun., 418, 324-329.
[Gerth 2012] Gerth, M.L.; Nigon, L.V.; Patrick, W.M. Characterization of the indole-3-glycerol phosphate synthase from Pseudomonas aeruginosa PAO1 (2012), Protein J., 31, 359-365.